A KEGG ortholog group

Pathways
* Virion - Herpesvirus (map03266)
* Cell adhesion molecules (map04514)
* IgSF CAM signaling (map04517)
* Adherens junction (map04520)
* Herpes simplex virus 1 infection (map05168)

Functional classification
* KEGG Orthology (KO) > Brite Hierarchies > Protein families: signaling and cellular processes > Cell adhesion molecules
* KEGG Orthology (KO) > Brite Hierarchies > Protein families: signaling and cellular processes > CD molecules
* Cell adhesion molecules > Immunoglobulin superfamily > Nectin family
* CD molecules > Proteins

This ortholog is poliovirus receptor-related protein 2.
KEGG ortholog K06531
Symbol: NECTIN2, PVRL2, CD112

Genes in model organisms
* Homo sapiens (human): NECTIN2
* Mus musculus (house mouse): Nectin2
* Rattus norvegicus (rat): Nectin2
* Danio rerio (zebrafish): si:ch73-22o12.1, pvrl2l

References
* Eberle F et al. The human PRR2 gene, related to the human poliovirus receptor gene (PVR), is the true homolog of the murine MPH gene. Gene 159:267-72 (1995) PMID:7622062
* Irie K et al. Roles and modes of action of nectins in cell-cell adhesion. Semin Cell Dev Biol 15:643-56 (2004) doi:10.1016/j.semcdb.2004.09.002
* Takai Y et al. Nectins and nectin-like molecules: roles in cell adhesion, migration, and polarization. Cancer Sci 94:655-67 (2003) doi:10.1111/j.1349-7006.2003.tb01499.x
